Olfr358 (MGI:MGI:3030192)
Organism: Mus musculus
Type: Gene Ontology causal activity model

Annotated activities:
- Or12k5 acts causally upstream of or within sensory perception of smell [sequence alignment: PMID 14611657]
- Or12k5 acts causally upstream of or within G protein-coupled receptor signaling pathway [sequence alignment: PMID 14611657]
- Or12k5 has olfactory receptor activity [sequence alignment: PMID 14611657]
Other statements:
- Or12k5 (located in membrane) [sequence alignment: PMID 14611657]